Signalling family: XCR signalling
Organism: Mus musculus
Source: CellChatDB v2

Ligand -> receptor pairs (+ joins subunits):
- Xcl1 -> Xcr1 (secreted signaling; KEGG: mmu04060)

Ligand-side genes: Xcl1 (Lymphotactin)
Receptor genes: Xcr1 (Chemokine XC receptor 1)